# H16_A0963 regulon

Organism: Ralstonia eutropha JMP134
Source: RegPrecise 3
Regulator type: Transcription factor
Size: 1 genes in 1 operons
Method: comparative genomics reconstruction; positions are relative to the first gene's start codon

Regulated operons:
Operon PF02627
  Site: ACCGGTTAC-(15)-ATCGGCCAT-(5)-ATAACCAGT at -125 (score 10.4)
  PF02627 (Reut_A1806): 4-carboxymuconolactone decarboxylase domain/alkylhydroperoxidase AhpD family core domain protein

Regulator family: GntR/MocR
Regulator locus tag: Reut_A1805
Regulog: H16_A0963 - Ralstonia
